Pathway: CTP biosynthesis via de novo pathway
Organism: Salmonella typhi

Class: Pyrimidine metabolism

Sub-pathway: UDP from UMP (UMPK route)
Step 1 of 1: Uridylate kinase, gene pyrH (STY0241), UniProt P65934, EC 2.7.4.22
  UMP + ATP = UDP + ADP [RHEA:24400]
  Regulation: Allosterically activated by GTP. Inhibited by UTP.
  Location: Cytoplasm
  Evidence for the pathway: by sequence model

Sub-pathway: CTP from UDP
Step 2 of 2: CTP synthase, gene pyrG (STY3082), UniProt P65922, EC 6.3.4.2
  UTP + L-glutamine + ATP + H2O = CTP + L-glutamate + ADP + phosphate + 2 H(+) [RHEA:26426]
  L-glutamine + H2O = L-glutamate + NH4(+) [RHEA:15889]
  UTP + NH4(+) + ATP = CTP + ADP + phosphate + 2 H(+) [RHEA:16597]
  Regulation: Allosterically activated by GTP, when glutamine is the substrate; GTP has no effect on the reaction when ammonia is the substrate. The allosteric effector GTP functions by stabilizing the protein conformation that binds the tetrahedral intermediate(s) formed during glutamine hydrolysis. Inhibited by the product CTP, via allosteric rather than competitive inhibition.
  Evidence for the pathway: by sequence model
